lathosterol
Homo sapiens, Comparative Toxicogenomics Database, MeSH C001521

Interactions in context:
- MSMO1 protein results in increased abundance of lathosterol (PMID 23125191)
